Targeting DDR vulnerabilities of SCLC
Targeting DNA damage repair in small cell lung cancer and the biomarker landscape. Triparna Sen, et al. Transl Lung Cancer Res. 2018 Feb;7(1):50-68. PMC5835589, F1

Targeting DDR vulnerabilities of SCLC. Ubiquitous loss of TP53 and RB1 disrupts the G1-S cell cycle checkpoint SCLC making the cells dependent on G2-M cell cycle checkpoint for arrest upon DNA damage. MYC family amplifications and increased gene and protein expression of multiple DDR pathway molecules (indicated in green) suggest they may be effective targets in SCLC. DDR, DNA damage response; SCLC, small cell lung cancer; PARP, poly-ADP-ribose polymerase; ATM, ataxia telangiectasia-mutated; ATR, ataxia telangiectasia and Rad3-related protein.

Text mining of the figure suggests these Homo sapiens genes: RB1, MYC, E2F1, ATR, ATM, CDC25A, CDC25B, CDC25C, WEE1, CDK2
